MNXR103865: Unspecific Monooxygenase

Reaction: FADH2 (MNXM1105762) + (5Z,8Z,11Z,14Z)-eicosatetraenoate (MNXM1107770) + 2 H(+) (MNXM1) + O2 (MNXM735438) = FAD (MNXM1364149) + 14,15-epoxy-(5Z,8Z,11Z)-eicosatrienoate (MNXM6053) + H2O (WATER)
Mass and charge balanced.
Compounds:
- FADH2 (MNXM1105762; chebi:58307), C27H33N9O15P2, charge -2, SMILES CC1=CC2=C(C=C1C)N(C[C@H](O)[C@H](O)[C@H](O)COP(=O)([O-])OP(=O)([O-])OC[C@H]1O[C@@H](N3C=NC4=C3N=CN=C4N)[C@H](O)[C@@H]1O)C1=C(N2)C(=O)NC(=O)N1
- (5Z,8Z,11Z,14Z)-eicosatetraenoate (MNXM1107770; chebi:32395), C20H31O2, charge -1, SMILES CCCCC/C=C\C/C=C\C/C=C\C/C=C\CCCC(=O)[O-]
- H(+) (MNXM1; mnx:PROTON), H, charge 1, SMILES [H+]
- O2 (MNXM735438; chebi:15379), O2, charge 0, SMILES O=O
- FAD (MNXM1364149; chebi:57692), C27H33N9O15P2, charge 0, SMILES CC1=CC2=C(C=C1C)N(C[C@H](O)[C@H](O)[C@H](O)COP(=O)(O)OP(=O)(O)OC[C@H]1O[C@@H](N3C=NC4=C3N=CN=C4N)[C@H](O)[C@@H]1O)C1=NC(=O)NC(=O)C1=N2
- 14,15-epoxy-(5Z,8Z,11Z)-eicosatrienoate (MNXM6053; chebi:84024), C20H31O3, charge -1, SMILES CCCCCC1OC1C/C=C\C/C=C\C/C=C\CCCC(=O)[O-]
- H2O (WATER; mnx:WATER), H2O, charge 0, SMILES [H]O[H]

The same reaction in each source database:
- BiGG RE3289C (Unspecific Monooxygenase): Flavin adenine dinucleotide oxidized + H2O H2O + 14,15-EET = Flavin adenine dinucleotide reduced + O2 O2 + Arachidonic acid
- BiGG RE3289R (RE3289): H2O H2O + Flavin adenine dinucleotide oxidized + 14,15-EET = O2 O2 + Arachidonic acid + Flavin adenine dinucleotide reduced
